Type: peptide, approved drug

Targets:
Growth hormone receptor (agonist; pKd 7.9; monkey; PMID 26713839)
Growth hormone receptor [Ghr] (agonist; pKd 8.3; rat; PMID 26713839)
Growth hormone receptor [GHR] (agonist; pKd 8.2; human; PMID 26713839)

Ligand: somatrogon